MNXR196401: dTDP-beta-L-rhamnose:8-demethyltetracenomycin-C alpha-L-rhamnosyltransferase

Reaction: dTDP-beta-L-rhamnose + 8-demethyltetracenomycin C = 8-demethyl-8-alpha-L-rhamnosyl-tetracenomycin C + dTDP + H(+)
Mass and charge balanced.
Compounds:
- dTDP-beta-L-rhamnose (MNXM1106112; chebi:57510), C16H24N2O15P2, charge -2, SMILES CC1=CN([C@H]2C[C@H](O)[C@@H](COP(=O)([O-])OP(=O)([O-])O[C@H]3O[C@@H](C)[C@H](O)[C@@H](O)[C@H]3O)O2)C(=O)NC1=O
- 8-demethyltetracenomycin C (MNXM1372392; chebi:31144), C22H18O11, charge 0, SMILES COC(=O)C1=C(C)C2=C(C=C1O)C=C1C(=O)[C@@]3(O)[C@H](O)C(OC)=CC(=O)[C@@]3(O)C(=O)C1=C2O
- 8-demethyl-8-alpha-L-rhamnosyl-tetracenomycin C (MNXM1368162; chebi:78283), C28H28O15, charge 0, SMILES COC(=O)C1=C(O[C@@H]2O[C@@H](C)[C@H](O)[C@@H](O)[C@H]2O)C=C2C=C3C(=O)[C@@]4(O)[C@H](O)C(OC)=CC(=O)[C@@]4(O)C(=O)C3=C(O)C2=C1C
- dTDP (MNXM152; chebi:58369), C10H13N2O11P2, charge -3, SMILES CC1=CN([C@H]2C[C@H](O)[C@@H](COP(=O)([O-])OP(=O)([O-])[O-])O2)C(=O)NC1=O
- H(+) (MNXM1; mnx:PROTON), H, charge 1, SMILES [H+]
EC numbers: 2.4.1.331 (8-demethyltetracenomycin C L-rhamnosyltransferase)

The same reaction in each source database:
- KEGG R10955 (dTDP-beta-L-rhamnose:8-demethyltetracenomycin-C alpha-L-rhamnosyltransferase): dTDP-L-rhamnose + 8-Demethyltetracenomycin C <=> dTDP + 8-Demethyl-8-alpha-L-rhamnosyltetracenomycin C
- MetaCyc RXN-15406: 8-demethyltetracenomycin C + dTDP-beta-L-rhamnose => 8-demethyl-8-alpha-L-rhamnosyl-tetracenomycin C + dTDP + H+
- Rhea 42848: 8-demethyltetracenomycin C + dTDP-beta-L-rhamnose = 8-demethyl-8-alpha-L-rhamnosyl-tetracenomycin C + dTDP + H(+)
